Pathway: N-acetylneuraminate degradation
Organism: Escherichia coli (strain ATCC 8739 / DSM 1576 / NBRC 3972 / NCIMB 8545 / WDCM 00012 / Crooks)

Class: Amino-sugar metabolism

Sub-pathway: D-fructose 6-phosphate from N-acetylneuraminate
Step 1 of 5: N-acetylneuraminate lyase, gene nanA (EcolC_0481), UniProt B1IQQ4, EC 4.1.3.3
  aceneuramate = aldehydo-N-acetyl-D-mannosamine + pyruvate [RHEA:23296]
  Location: Cytoplasm
  Evidence for the pathway: by sequence model
Step 2 of 5: N-acetylmannosamine kinase, gene nanK (EcolC_0484), UniProt B1IQQ7, EC 2.7.1.60
  an N-acyl-D-mannosamine + ATP = an N-acyl-D-mannosamine 6-phosphate + ADP + H(+) [RHEA:23832]
  Function: Catalyzes the phosphorylation of N-acetylmannosamine (ManNAc) to ManNAc-6-P.
  Evidence for the pathway: by sequence model
Step 3 of 5: N-acetylmannosamine-6-phosphate 2-epimerase, gene nanE (EcolC_0483), UniProt B1IQQ6, EC 5.1.3.9
  an N-acyl-D-mannosamine 6-phosphate => an N-acyl-D-glucosamine 6-phosphate [RHEA:23932]
  aldehydo-N-acetyl-D-mannosamine 6-phosphate => N-acetyl-D-glucosamine 6-phosphate [RHEA:25257]
  Evidence for the pathway: by sequence model
Step 5 of 5: Glucosamine-6-phosphate deaminase, gene nagB (EcolC_2978), UniProt B1IY50, EC 3.5.99.6
  alpha-D-glucosamine 6-phosphate + H2O = beta-D-fructose 6-phosphate + NH4(+) [RHEA:12172]
  Regulation: Allosterically activated by N-acetylglucosamine 6-phosphate (GlcNAc6P).
  Evidence for the pathway: by sequence model
